Regulog: GntR - Staphylococcaceae
Species: Staphylococcaceae
Database: RegPrecise 3
Biological process: Gluconate utilization
Effector: Gluconate
Regulator family: GntR/Others
Regulator type: Transcription factor
Regulation mode: repressor
Genomes: Staphylococcus aureus subsp. aureus N315 (3 genes); Staphylococcus epidermidis ATCC 12228 (3 genes); Staphylococcus haemolyticus JCSC1435 (3 genes); Staphylococcus saprophyticus subsp. saprophyticus ATCC 15305 (3 genes); Staphylococcus carnosus subsp. carnosus TM300 (3 genes); Macrococcus caseolyticus JCSC5402 (3 genes); Staphylococcus capitis SK14 (3 genes)
Most common sites: ATACTTGTATACAAGTAT, ATACTTGTATACAAGTAG, ATACTTGTATACAAGTTG, ATACTTGTATACAAGTTA

Regulated gene orthologs, most conserved first:
- gntR (gluconate operon transcriptional repressor): 7 of 7 genomes (SA2295, SE2046, SH0574, SSP0410, Sca_1950, MCCL_0405, STACA0001_1009)
- gntK (gluconokinase): 7 of 7 genomes (SA2294, SE2045, SH0575, SSP0411, Sca_1949, MCCL_0406, STACA0001_1010)
- gntP (gluconate permease): 7 of 7 genomes (SA2293, SE2044, SH0576, SSP0412, Sca_1948, MCCL_0407, STACA0001_1011)
